OR4D2
Organism: Homo sapiens
Identifier: P58180
Protein name: Olfactory receptor 4D2

Regulation collected from pathway and interaction resources:
1. FOXP3 (Forkhead box protein P3) regulates transcription of OR4D2 [HTRIdb; PMID 20554955]

Intercellular roles and location: cell surface, extracellular, plasma membrane, plasma membrane transmembrane, receptor, transmembrane